Candidate Homo sapiens genes, from OCR of the figure and alias matching: HSD3B1, HSD17B1, CYP1B1, COMT

Caption: The estrogen biosynthesis pathway. The pathway from cholesterol through estrogen synthesis and metabolism is shown with the enzymes involved. Bolded enzymes are those in which SNPs were investigated in relation to estrogen measures and lung cancer survival ().
Paper: Serum estrogen and tumor-positive estrogen receptor-alpha are strong prognostic classifiers of non-small-cell lung cancer survival in both men and women. Susan E. Olivo-Marston, et al. Carcinogenesis. 2010 Oct;31(10):1778-1786. PMC2981456, F1
Pathway figure: The estrogen biosynthesis pathway
